RPS2P5 (Homo sapiens): relations recorded in Comparative Toxicogenomics Database

RPS2P5 is affected by aristolochic acid A [PMID 33212167]; chloropicrin [PMID 26352163, 28476498]; temozolomide [PMID 31758290].